CDP-2,3-bis-(O-phytanyl)-sn-glycerol:1L-myo-inositol 1-phosphate 1-sn-archaetidyltransferase
KEGG reaction R10464

## Equation
CDP-2,3-bis-(O-phytanyl)-sn-glycerol + 1D-myo-Inositol 3-phosphate <=> CMP + 1-Archaetidyl-1D-myo-inositol 3-phosphate

## Compounds
  CMP (C00055, C9H14N3O8P)
  1D-myo-Inositol 3-phosphate (C04006, C6H13O9P)
  CDP-2,3-bis-(O-phytanyl)-sn-glycerol (C20627, C52H101N3O13P2)
  1-Archaetidyl-1D-myo-inositol 3-phosphate (C20642, C49H100O14P2)

## Substrate-product pairs
  CMP / CDP-2,3-bis-(O-phytanyl)-sn-glycerol (RC00002)
  1D-myo-Inositol 3-phosphate / 1-Archaetidyl-1D-myo-inositol 3-phosphate (RC00078)

## Enzymes
  archaetidylinositol phosphate synthase (EC 2.7.8.39)

## Orthologs
  archaetidylinositol phosphate synthase (K17884)

## Cross-references
  RHEA: 36826
